Relations of Homo sapiens PPIAP33 in Comparative Toxicogenomics Database, through Pathway Commons

PPIAP33 is affected by chloropicrin [PMID 26352163, 28476498]; tunicamycin [PMID 29453283].